Organism: Homo sapiens

Receptors in cell-cell communication lists:
CYSLTR1 (Cysteinyl leukotriene receptor 1): listed by CellPhoneDB v5; Signaling by Lipoxin/Leukotriene; ligand-receptor
CYSLTR2 (Cysteinyl leukotriene receptor 2): listed by CellPhoneDB v5; Signaling by Lipoxin/Leukotriene; ligand-receptor

Ligand: LTD4 (made or released through GGT1)